alpha-D-Man-(1->2)-alpha-D-Man-(1->2)-alpha-D-Man-(1->3)-[alpha-D-Man-(1->3)-alpha-D-Man-(1->6)]-beta-D-Man-(1->4)-beta-D-GlcNAc-(1->4)-alpha-D-GlcNAc-diphosphodolichol (cpd43363) in ModelSEED biochemistry

Formed in:
- Dolichyl beta-D-mannosyl phosphate + alpha-D-Man-(1->2)-alpha-D-Man-(1->2)-alpha-D-Man-(1->3)-[alpha-D-Man-(1->6)]-beta-D-Man-(1->4)-beta-D-GlcNAc-(1->4)-alpha-D-GlcNAc-diphosphodolichol <=> H+ + Dolichyl phosphate + alpha-D-Man-(1->2)-alpha-D-Man-(1->2)-alpha-D-Man-(1->3)-[alpha-D-Man-(1->3)-alpha-D-Man-(1->6)]-beta-D-Man-(1->4)-beta-D-GlcNAc-(1->4)-alpha-D-GlcNAc-diphosphodolichol (rxn49885)
Consumed in:
- Dolichyl beta-D-mannosyl phosphate + alpha-D-Man-(1->2)-alpha-D-Man-(1->2)-alpha-D-Man-(1->3)-[alpha-D-Man-(1->3)-alpha-D-Man-(1->6)]-beta-D-Man-(1->4)-beta-D-GlcNAc-(1->4)-alpha-D-GlcNAc-diphosphodolichol <=> H+ + Dolichyl phosphate + alpha-D-Man-(1->2)-alpha-D-Man-(1->2)-alpha-D-Man-(1->3)-[alpha-D-Man-(1->2)-alpha-D-Man-(1->3)-alpha-D-Man-(1->6)]-beta-D-Man-(1->4)-beta-D-GlcNAc-(1->4)-alpha-D-GlcNAc-diphosphodolichol (rxn49886)